Drug: Cyclopentolate hydrochloride and phenylephrine hydrochloride
KEGG drug D11698
Also called: Cyclomydril (TN)

[Properties]
  Component: Cyclopentolate hydrochloride, Phenylephrine hydrochloride

[Efficacy]
  Midriatic

[Products]
  CYCLOMYDRIL (Alcon Laboratories)

[Classification]
  USP drug classification > Ophthalmic Agents > Ophthalmic Agents, Combinations > Cyclopentolate Hydrochloride/ Phenylephrine Hydrochloride

[Comment]
  Product: D11698<US>

[Cross-references]
  PubChem: 405226564
  » Japanese version   » Back
